Pathway figure: KEGG-derived representation of the EGFR tyrosine kinase inhibitor resistance pathway
Paper: X-ray crystal structure and in silico investigation of Tetrabromo thia-bridged diquinoline including anticancer mechanisms via target prediction and molecular docking. Solhe F. Alshahateet, et al. Sci Rep. 2026;16(NA). PMC13100163, F7
Candidate Homo sapiens genes, from OCR of the figure and alias matching: EGFR, PTEN, SHE, BRAF, AXL

Caption: KEGG-derived representation of the EGFR tyrosine kinase inhibitor resistance pathway. Red-highlighted elements denote proteins predicted to interact with compound 3. The pathway outlines several mechanisms of resistance, including bypass signals mediated by ERBB2/ERBB3, activation of PI3K–Akt and MAPK signalling modules, and impaired apoptotic responses. These processes collectively influence cell proliferation, motility, and therapeutic resistance30–33
